# ATHB-15 regulon

Organism: Arabidopsis thaliana
Source: AGRIS AtRegNet

Targets (1):
- MYB46 (AT5G12870), myb domain protein 46: direct, Taylor-Teeples et al. 2014, PMID 25533953

Regulator gene: AT1G52150, Homeobox-leucine zipper family protein / lipid-binding START domain-containing protein
